Extracellular nutrients are required to maintain oncogenic signaling in brain cancer – a critical role for mTORC2
Extracellular nutrients are required to maintain oncogenic signaling in brain cancer – a critical role for mTORC2. Kenta Masui, et al. Bioessays. ;38(9):839-844. PMC5501721, F1

mTORC2 signaling is elevated in many cancers via two distinct mechanisms.In non-small cell lung cancer and melanoma, Rictor amplification drives mTORC2 signaling while mTORC2 signaling is hyper-activated by upstream growth factor signaling pathway mutations in prostate cancer, leukemia and GBM. Hyper-activated mTORC2 can drive tumor formation, remodel an epigenome and transcription factor network, and facilitate metabolic reprogramming through an oncogenic transcription factor c-Myc. del, deletion; EGFRvIII, epidermal growth factor receptor variant III; GBM, glioblastoma multiforme; mut, mutation; NSCLC, non-small cell lung cancer; PI3K, phosphoinositide 3-kinase; PIK3CA, phosphatidylinositol (4,5)-bisphosphate 3-kinase catalytic subunit alpha; PIP2, phosphatidylinositol (4,5)-bisphosphate; PIP3, phosphatidylinositol (3,4,5)-trisphosphate; PTEN, phosphatase and tensin homolog deleted on chromosome 10; TF, transcriptional factor.

Candidate Homo sapiens genes, from OCR of the figure and alias matching: PIK3CA, PTEN, TF
Candidate Mus musculus genes, from OCR of the figure and alias matching: Pik3ca, Pten, Rictor, Mtor, Myc
